Progressive cone dystrophy (without rod involvement)
Organism: Homo sapiens
Source: DisGeNet, disease

Members (4):
- CNGB3, GNAT2, GUCA1A, PDE6C